mespb and mespa role in somitogenesis in Xenopus
Organism: Xenopus laevis
Type: Gene Ontology causal activity model
Gene products: mespa.L, mespb.L

Activities:
1. activity of mespa.L [PMID 18261720]
   is causally upstream of or within somitomeric trunk muscle development [PMID 18261720]
2. activity of mespb.L [PMID 18261720]
   is causally upstream of or within somite development [PMID 18261720]